Glucocerebroside (cpd00878) in ModelSEED biochemistry

formula C25H46NO8R, charge 0, mass 489.0; SMILES *C(=O)N[C@@H](CO[C@@H]1O[C@H](CO)[C@@H](O)[C@H](O)[C@H]1O)[C@H](O)/C=C/CCCCCCCCCCCCC

Synonyms: D-Glucosyl-N-acylsphingosine; GlcCer; Glucosyl-acyl-sphingosines; Glucosylceramide; N-[(2S,3R,4E)-1-(beta-D-glucopyranosyloxy)-3-hydroxyoctadec-4-en-2-yl]alkanamide; N-acyl-beta-D-glucosyl-sphingosine; a beta-D-glucosyl-(1<->1')-N-acylsphing-4-enine; a beta-D-glucosyl-(1<->1)-ceramide

KEGG C01190, G10238; MetaCyc Glucosyl-acyl-sphingosines; ChEBI 22801

Formed in:
- UDP-glucose + Ceramide <=> UDP + H+ + Glucocerebroside (rxn01088, EC 2.4.1.80)
- H2O + LacCer <=> beta D-Galactose + Glucocerebroside (rxn02409, EC 3.2.1.23)
- H2O + LacCer <=> Galactose + Glucocerebroside (rxn11567, EC 3.2.1.23)
- H2O + LacCer <=> alpha-D-Galactose + Glucocerebroside (rxn15402, EC 3.2.1.23)
- O2 + 2 H+ + 2 FERROCYTOCHROME-B5 + Glucosyl-acyl-sphinganines <=> 2 H2O + Glucocerebroside + 2 FERRICYTOCHROME-B5 (rxn44415, EC 1.14.19.17)
- UDP-glucose + an N-acylsphing-4-enine <=> UDP + H+ + Glucocerebroside (rxn48732)
- H2O [inside] + ATP [inside] + Glucocerebroside [inside] => ADP [inside] + Phosphate [inside] + H+ [inside] + Glucocerebroside [outside] (rxn50909)
- dTDPglucose + an N-acylsphing-4-enine <=> H+ + dTDP + Glucocerebroside (rxn51718)
- H2O [inside] + ATP [inside] + Glucocerebroside [outside] => ADP [inside] + Phosphate [inside] + H+ [inside] + Glucocerebroside [inside] (rxn56004)
Consumed in:
- H2O + Glucocerebroside <=> D-Glucose + Ceramide (rxn01089, EC 3.2.1.45, 3.2.1.62)
- UDP-galactose + Glucocerebroside <=> UDP + H+ + LacCer (rxn02408, EC 2.4.1.274)
- H2O + Glucocerebroside <=> Ceramide + beta-D-Glucose (rxn15217, EC 3.2.1.45)
- H2O + Glucocerebroside <=> Ceramide + alpha-D-Glucose (rxn15218, EC 3.2.1.45)
- UDP-galactose + Glucocerebroside <=> ADP + UDP + LacCer (rxn31672, EC 2.4.1.-)
- H2O + H+ + Glucocerebroside <=> D-Glucosylsphingosine + Fatty-Acids (rxn41368, EC 3.5.1.109)
- Glucocerebroside + UDP-D-galactopyranose <=> UDP + H+ + Lactosyl-Ceramides (rxn44259, EC 2.4.1.274)
- H2O + Glucocerebroside <=> D-Glucose + an N-acylsphing-4-enine (rxn48820)
- H2O + H+ + Glucocerebroside <=> Carboxylic acid + D-Glucosylsphingosine (rxn49977)
- Glucocerebroside + UDP-D-galactopyranose <=> UDP + H+ + LacCer (rxn50008)
- Cholesterol + Glucocerebroside <=> Cholesteryl-beta-D-glucoside + an N-acylsphing-4-enine (rxn54439)